A KEGG ortholog group

## Functional classification
- KEGG Orthology (KO) > Brite Hierarchies > Protein families: metabolism > Peptidases and inhibitors
- KEGG Orthology (KO) > Brite Hierarchies > Protein families: genetic information processing > Chaperones and folding catalysts
- Enzymes > 3. Hydrolases > 3.4  Acting on peptide bonds (peptidases) > 3.4.21  Serine endopeptidases > 3.4.21.96  this ortholog
- Peptidases and inhibitors > Serine peptidases > Family S8: subtilisin family
- Chaperones and folding catalysts > Intramolecular chaperones > Subtilisin family

The ortholog described above: lactocepin
KEGG ortholog K01361
EC: 3.4.21.96

## Cross-references
- COG: COG1404

## References
- von Schillde MA et al. Lactocepin secreted by Lactobacillus exerts anti-inflammatory effects by selectively degrading proinflammatory chemokines. Cell Host Microbe 11:387-96 (2012) doi:10.1016/j.chom.2012.02.006
